Pathway figure: Model of wound-induced gene expression signaling in Drosophila epidermal cells
Paper: Toll pathway is required for wound-induced expression of barrier repair genes in the Drosophila epidermis. Amalia Capilla, et al. Proc Natl Acad Sci U S A. 2017 Mar 28;114(13):E2682-E2688. PMC5380074, F5
Text mining of the figure suggests these Drosophila melanogaster genes: ca, Duox, drk, Src42A, Myd88, Dif, grh

Caption: Model of wound-induced gene expression signaling in Drosophila epidermal cells. Based on our results and past studies, we propose that epidermal injury leads to influx of extracellular calcium ions into cells neighboring a wound, activating the dual oxidase enzyme (Duox), which produces a burst of extracellular hydrogen peroxide (). In some manner this leads to the activation of a protease or proteases that cleave and activate the Spätzle ligand (, ). The Spätzle/Toll signaling complex transmits a signal through the adaptors MyD88 and Tube that results in activation of wound gene transcription that is dependent on the Dif transcription factor. The loss of Toll pathway components does not result in a complete loss of wound gene transcription, because there is at least one other signaling pathway acting in parallel that also has a combinatorial role in helping to activate wound gene transcription. One such pathway involves the Stitcher receptor tyrosine kinase, the downstream effectors Src42A, DRK, and ERK, and the transcription factor Grainy head (GRH) (, , , , ).
